Pathway figure: Tissue injury adaptation and a precursor to the dysplasia–cancer sequence.
Paper: Metaplasia: tissue injury adaptation and a precursor to the dysplasia–cancer sequence. Veronique Giroux, et al. Nat Rev Cancer. 2017 Oct;17(10):594-604. PMC5998678, Figure 2
Possible Mus musculus genes, matched automatically to the figure's text: ras, Sox2, Cdx2

Caption: The normal oesophageal squamous epithelial proliferative basal cells (p63+ and SRY-box 2 (SOX2)+) undergo early and terminal differentiation as they migrate towards the luminal surface. In concert with acid or bile reflux and pro-inflammatory stimuli (for example, interleukin 6 (IL-6)–signal transducer and activator of transcription 3 (STAT3)), incomplete intestinal metaplasia (presence of columnar cells and goblet cells and absence of Paneth cells and enteroendocrine cells) appears. Goblet cells produce mucins, which are cytoprotective. Mesenchymal homeobox protein BarH-like 1 (BARX1) and bone morphogenetic protein 4 (BMP4) (induced by epithelial sonic hedgehog (SHH)) are critical for the transition from the squamous cell lineage to the intestinal (columnar) cell lineage. Caudal type homeobox 2 (CDX2) is critical for the induction of columnar cells, and Notch signalling is a key pathway for the maintenance of the columnar cell lineage. Genomic studies have revealed thatTP53 mutation is important in the earliest dysplastic clones. In this figure, the underlying premise is on the morphological and molecular changes that occur, but the cell of origin is not implied.
